LINC02432 (Homo sapiens): relations recorded in Comparative Toxicogenomics Database

LINC02432 is affected by S-(1,2-dichlorovinyl)-L-cysteine [PMID 35811015]; lipopolysaccharide [PMID 35811015]; methylparaben [PMID 31745603].